Gro-P-Glc2-DAG (cpd36269) in ModelSEED biochemistry

formula C20H32O20PR2, charge -1; SMILES *C(=O)OC[C@H](CO[C@@H]1O[C@H](CO[C@@H]2O[C@H](COP(=O)([O-])OC[C@H](O)CO)[C@@H](O)[C@H](O)[C@H]2O)[C@@H](O)[C@H](O)[C@H]1O)OC(*)=O

Synonyms: 1,2-diacyl-3-O-[6-O-(sn-glycerol phospho)-(beta-D-glucopyranosyl-(1->6)-O-beta-D-glucopyranosyl)]-sn-glycerol

MetaCyc Gro-P-Glc2-DAG

Formed in:
- Diglucosyl-diacylglycerol + L-1-PHOSPHATIDYL-GLYCEROL <=> 1,2-Diacyl-sn-glycerol + Gro-P-Glc2-DAG (rxn43666, EC 2.7.8.M3)
Consumed in:
- L-1-PHOSPHATIDYL-GLYCEROL + Gro-P-Glc2-DAG <=> 1,2-Diacyl-sn-glycerol (rxn41430, EC 2.7.8.M4)